# hsa-miR-580-3p

Organism: Homo sapiens
Source: miRTarBase
Content: experimentally tested microRNA to target interactions; genes are those of the organism named

Repressed targets with strong evidence (1):
- TWIST1 (twist family bHLH transcription factor 1): Luciferase reporter assay, Western blot; PMID 22266852

Weak evidence from HITS-CLIP, PMID 19536157 (5):
AMOTL2 GLUD1 GLUD2 MBNL1 SPRED3

Weak evidence from HITS-CLIP, PMID 23313552 (6):
ACACA, CTPS1, SFT2D2, SNX4, TBPL1, ZNF99

Weak evidence from HITS-CLIP, PMID 23824327 (14):
ACER3, ASH2L, BMPR1A, GGCX, HORMAD2, OXA1L, PLAAT5, PSMC1, PTPRM, SRARP, UBE4B, UTP6, WIPF2, ZNF621

Weak evidence from HITS-CLIP, PMID 27418678 (4):
- AKAP5 (A-kinase anchoring protein 5)
- RNF14 (ring finger protein 14)
- TTC19 (tetratricopeptide repeat domain 19)
- WEE1 (WEE1 G2 checkpoint kinase)

Weak evidence from PAR-CLIP, PMID 20371350 (8):
ZNF678, DCAF12, ZNF652, PARP1, ZNF620, NHS, PAK2, NUS1

Weak evidence from PAR-CLIP, PMID 21572407 (12):
- BACH1 (BTB domain and CNC homolog 1)
- NUP37 (nucleoporin 37)
- PPP1R37 (protein phosphatase 1 regulatory subunit 37)
- PRKAB2 (protein kinase AMP-activated non-catalytic subunit beta 2)
- PRSS21 (serine protease 21)
- PTBP3 (polypyrimidine tract binding protein 3)
- RNF157 (ring finger protein 157)
- SKA2 (spindle and kinetochore associated complex subunit 2)
- SLC39A14 (solute carrier family 39 member 14)
- SUMO2 (small ubiquitin like modifier 2)
- TOMM20 (translocase of outer mitochondrial membrane 20)
- ZNF260 (zinc finger protein 260)

Weak evidence from PAR-CLIP, PMID 22012620 (4):
CLOCK, CSNK2A1, USP48, AHSA2P

Weak evidence from PAR-CLIP, PMID 22100165 (43):
- ACSL6 (acyl-CoA synthetase long chain family member 6)
- ARMH4 (armadillo like helical domain containing 4)
- BCL2L13 (BCL2 like 13)
- CAB39 (calcium binding protein 39)
- CAND1 (cullin associated and neddylation dissociated 1)
- CEPT1 (choline/ethanolamine phosphotransferase 1)
- CLIC4 (CLIC family member 4)
- CNDP2 (carnosine dipeptidase 2)
- CTIF (cap binding complex dependent translation initiation factor)
- CYRIB (CYFIP related Rac1 interactor B)
- DMRT2 (doublesex and mab-3 related transcription factor 2)
- DUSP16 (dual specificity phosphatase 16)
- ESD (esterase D)
- FAM161B (FAM161 centrosomal protein B)
- FNBP1 (formin binding protein 1)
- GPR75 (G protein-coupled receptor 75)
- HNRNPA2B1 (heterogeneous nuclear ribonucleoprotein A2/B1)
- HTR2A (5-hydroxytryptamine receptor 2A)
- IKBIP (IKBKB interacting protein)
- IKZF5 (IKAROS family zinc finger 5)
- ITGA2 (integrin subunit alpha 2)
- LAMA2 (laminin subunit alpha 2)
- MTERF4 (mitochondrial transcription termination factor 4)
- MTNAP1 (mitochondrial nucleoid associated protein 1)
- NUFIP2 (nuclear FMR1 interacting protein 2)
- PARD6B (par-6 family cell polarity regulator beta)
- PCYOX1 (prenylcysteine oxidase 1)
- POFUT2 (protein O-fucosyltransferase 2)
- RBL1 (RB transcriptional corepressor like 1)
- RPL12 (ribosomal protein L12)
- RYBP (RING1 and YY1 binding protein)
- SCAMP1 (secretory carrier membrane protein 1)
- SERPINA4 (serpin family A member 4)
- ST18 (ST18 C2H2C-type zinc finger transcription factor)
- TAF1B (TATA-box binding protein associated factor, RNA polymerase I subunit B)
- TMT1A (thiol methyltransferase 1A)
- TNRC6C (trinucleotide repeat containing adaptor 6C)
- TP53INP1 (tumor protein p53 inducible nuclear protein 1)
- TSPYL1 (TSPY like 1)
- UQCC6 (ubiquinol-cytochrome c reductase complex assembly factor 6)
- XRRA1 (X-ray radiation resistance associated 1)
- ZMAT3 (zinc finger matrin-type 3)
- ZNF37A (zinc finger protein 37A)

Weak evidence from PAR-CLIP, PMID 22291592 (4):
CCDC33, CD300LB, SETD5, STRN

Weak evidence from PAR-CLIP, PMID 23446348 (8):
ERCC4, FN3KRP, GUCD1, LZIC, MOAP1, POLR1D, SLC46A1, ZSWIM6

Weak evidence from PAR-CLIP, PMID 23592263 (22):
SHCBP1, C5orf22, ZBTB35, IER2, UBXN2B, RUBCN, TEAD1, POGZ, TNPO2, TPD52L2, RRAS2, DGS2, MTCH1, PLA2G2D, MEMO1, AK2, MRPL9, SLC25A36, MIER1, PTP4A2, SEMA7A, RAP1B

Weak evidence from PAR-CLIP, PMID 23708386 (1):
EIPR1

Weak evidence from PAR-CLIP, PMID 24398324 (3):
IGSF3 NCOA3 RPS6KB1

Weak evidence from PAR-CLIP, PMID 26701625 (2):
HIF1AN, HSPA8

Weak evidence from PAR-CLIP, PMID 27292025 (2):
QSOX1, VDR
